Relations of Homo sapiens FAM111A in Comparative Toxicogenomics Database, through Pathway Commons

FAM111A is affected by (-)-demecolcine [PMID 23649840]; 2,3,7,8-tetrachlorodibenzodioxine [PMID 22574217, 34747641]; 5-aza-2'-deoxycytidine [PMID 19194470]; Enterolactone [PMID 19167446]; Resveratrol [PMID 19167446]; Rosiglitazone [PMID 25572481]; Selenium [PMID 19244175]; Vitamin E [PMID 19244175]; acrylamide [PMID 32763439]; aflatoxin B1 [PMID 20106945, 27153756]; all-trans-retinoic acid [PMID 23724009, 33167477]; benzo[a]pyrene [PMID 26238291, 27901495]; benzo[a]pyrene diol epoxide I [PMID 26238291]; bisphenol A [PMID 29275510, 36232920]; bisphenol F [PMID 31601247]; butan-1-ol [PMID 29432896]; cisplatin [PMID 27594783]; copper(II) sulfate [PMID 19549813]; coumestrol [PMID 19167446]; cyclosporin A [PMID 20106945, 25562108]; cytarabine [PMID 19194470]; entinostat [PMID 27188386]; ethanol [PMID 29432896]; ethyl methanesulfonate [PMID 23649840]; formaldehyde [PMID 23649840].
FAM111A is affected by fulvestrant [PMID 31601247]; leflunomide [PMID 28988120]; menadione [PMID 20044591]; methyl methanesulfonate [PMID 23649840]; palbociclib [PMID 22869556]; paracetamol [PMID 21420995, 26690555, 33387578]; piroxicam [PMID 21858171]; ribonucleotide; silicon dioxide [PMID 25351596]; sodium arsenite [PMID 29301061]; sunitinib [PMID 31533062]; tert-butyl hydroperoxide [PMID 15336504]; valproic acid [PMID 23179753, 24383497, 24896083, 25979313, 27188386, 29154799].